Ligand: lorigerlimab
Type: antibody

Targets:
1. cytotoxic T-lymphocyte-associated protein 4 (CD152) [CTLA4] (antibody, binding, selective; pEC50 10.9; human; PMID 33377134)
2. programmed cell death 1 (CD279) [PDCD1] (antibody, binding, selective; pEC50 9.4; human; PMID 33377134)